# PON1, paraoxonase 1 (Homo sapiens)

Lipid-related gene in the LIPID MAPS Proteome Database (LMP002196). Gene ID 5444. UniProt P27169.

Synonyms: ESA; MVCD5; PON
Alternate names: serum paraoxonase/arylesterase 1; K-45; PON 1; esterase A; A-esterase 1; arylesterase 1; paraoxonase B-type; aromatic esterase 1; arylesterase B-type; serum aryldiakylphosphatase; serum aryldialkylphosphatase 1
Map Location: 7q21.3
EC Number: 3.1.1.2
Summary: The enzyme encoded by this gene is an arylesterase that mainly hydrolyzes paroxon to produce p-nitrophenol. Paroxon is an organophosphorus anticholinesterase compound that is produced in vivo by oxidation of the insecticide parathion. Polymorphisms in this gene are a risk factor in coronary artery disease. The gene is found in a cluster of three related paraoxonase genes at 7q21.3. [provided by RefSeq, Oct 2008]
Catalytic Activity: An aryl dialkyl phosphate + H(2)O = dialkyl phosphate + an aryl alcohol.
Catalytic Activity: An N-acyl-L-homoserine lactone + H(2)O = an N- acyl-L-homoserine.
Catalytic Activity: A phenyl acetate + H(2)O = a phenol + acetate.
Cofactor: Name=Ca(2+); Xref=ChEBI
Disease: Microvascular complications of diabetes 5 (MVCD5) [MIM
Function: Hydrolyzes the toxic metabolites of a variety of organophosphorus insecticides. Capable of hydrolyzing a broad spectrum of organophosphate substrates and lactones, and a number of aromatic carboxylic acid esters. Mediates an enzymatic protection of low density lipoproteins against oxidative modification and the consequent series of events leading to atheroma formation. {ECO
Ptm: Glycosylated. {ECO
Ptm: Present in two forms, form B contains a disulfide bond, form A does not.
Ptm: The signal sequence is not cleaved.
Similarity: Belongs to the paraoxonase family.
Subcellular Location: Secreted, extracellular space.
Subunit: Homodimer. Heterooligomer with phosphate-binding protein (HPBP). Interacts with CLU. {ECO
Tissue Specificity: Plasma, associated with HDL (at protein level). Expressed in liver, but not in heart, brain, placenta, lung, skeletal muscle, kidney or pancreas.
KEGG pathways: Metabolic pathways
GO function: aryldialkylphosphatase activity (IDA); arylesterase activity (IDA); calcium ion binding (IDA); phospholipid binding (IDA); protein homodimerization activity (IDA)
GO process: aromatic compound catabolic process (IDA); carboxylic acid catabolic process (IDA); dephosphorylation (IDA); organophosphate catabolic process (IDA); phosphatidylcholine metabolic process (IDA); positive regulation of binding (IDA); positive regulation of cholesterol efflux (IDA); positive regulation of transporter activity (IDA); response to external stimulus (NAS); response to toxic substance (IEA)
GO component: blood microparticle (IDA); extracellular region (NAS); extracellular space (IDA); extracellular vesicular exosome (IDA); high-density lipoprotein particle (IDA); intracellular membrane-bounded organelle (IEA); spherical high-density lipoprotein particle (IDA)
Domains: Arylesterase; Paraoxonase1; Six-bladed beta-propeller, TolB-like